Trained immunity and trained immunity adjuvanted vaccine effect
Polysaccharide Adjuvants as Innate Immune Trainers: Bridging Pattern Recognition Receptor (PRR) Activation and Metabolic Reprogramming for Synthetic Vaccine Design. Jeong Hyun Moon, et al. Adv Sci (Weinh). 2025 Dec;12(48). PMC12752672, F4

Mechanism of trained immunity and trained immunity adjuvanted vaccine effect. A) Trained immunity is the process, which innate cells acquire immune memory through trained immunity pathway. BCG, MDP, and β‐glucan interact with their specific receptors, triggering an amplified secretion of IL‐6, TNF‐α, and IL‐1β via a sequential cascade involving metabolic and epigenetic reprogramming. B) The classification of central trained immunity and peripheral trained immunity is determined by origination from either myeloid precursor cells in bone marrow or circulating innate immune cells in the bloodstream, respectively. C) Trained immunity adjuvanted vaccines prompt both cellular and humoral immunity by eliciting vaccine antigen‐specific T cell response and instigating trained state within innate immune cells. Trained innate immune cells foster enhanced antigen‐specific adaptive immunity against subsequent related pathogen infection and counters by cross‐protection against unrelated pathogen infections

Candidate Homo sapiens genes, from OCR of the figure and alias matching: TNF, NLRP3, NOD2, MTOR
